MAP3K21
Organism: Homo sapiens
Identifier: Q5TCX8
Protein name: Mitogen-activated protein kinase kinase kinase 21

Regulation collected from pathway and interaction resources:
TRIM28 (Transcription intermediary factor 1-beta) regulates transcription of MAP3K21 [PAZAR; PMID 17542650]
Binding partners, no direction known: MAP3K10 [HINT, SPIKE; PMID 32707033, 20936779]; YWHAB [HINT, IntAct; PMID 17353931, 24255178, 32707033, 33961781, 35271311, 36931259]

Intercellular roles and location: intracellular